Angiogenesis pathways in malignancy and targeted therapies commonly used
Angiogenesis Inhibitors as Anti-Cancer Therapy Following Renal Transplantation: A Case Report and Review of the Literature. Lawrence Kasherman, et al. Curr Oncol. 2021 Feb;28(1):661-670. PMC7924357, F1

Angiogenesis pathways in malignancy and targeted therapies commonly used. Monoclonal antibodies including bevacizumab and ramucirumab and tyrosine kinase inhibitors including sunitinib, sorafenib, lenvatinib, pazopanib, axitinib, cediranib, and cabozantinib have been included (this list is not exhaustive). Receptors including VEGFR, c-kit, epidermal growth factor receptor (EGFR), fibroblast growth factor receptor (FGFR), and PDGFR are displayed here, but certain medications also target other pathways not displayed here such as AXL and RET. The VEGFR pathway intersects with multiple cell signaling pathways, including the PI3K/AKT/mTOR pathway. Created with Biorender.com.

Possible Homo sapiens genes, matched automatically to the figure's text: EGF, PDGFB, EGFR, MTOR
